A KEGG ortholog group

Diseases
- Microphthalmia, syndromic (H02170)
- Ogden syndrome (H02967)

Functional classification
- KEGG Orthology (KO) > Brite Hierarchies > Protein families: genetic information processing > Chromosome and associated proteins
- Enzymes > 2. Transferases > 2.3  Acyltransferases > 2.3.1  Transferring groups other than aminoacyl groups > 2.3.1.255  N-terminal amino-acid Nalpha-acetyltransferase NatA
- Chromosome and associated proteins > Eukaryotic type > Sister chromatid cohesion proteins > Other sister chromatid cohesion factors

This ortholog is N-alpha-acetyltransferase 10/11.
KEGG ortholog K20791
Symbol: NAA10_11, ARD1_2
EC: 2.3.1.255

Genes in model organisms
- Homo sapiens (human): NAA10, NAA11
- Mus musculus (house mouse): Naa12, Naa10, Naa11
- Drosophila melanogaster (fruit fly): vnc
- Caenorhabditis elegans (nematode): daf-31
- Saccharomyces cerevisiae (budding yeast): ARD1
- Arabidopsis thaliana (thale cress): AT5G13780
- Rattus norvegicus (rat): Naa11, Naa10, Naa12
- Danio rerio (zebrafish): naa10
- Schizosaccharomyces pombe (fission yeast): naa10
- Oryza sativa japonica (Japanese rice): 4337136

Cross-references
- COG: COG0456
- GO: 0004596

References
- Tribioli C et al. Isolation of new genes in distal Xq28: transcriptional map and identification of a human homologue of the ARD1 N-acetyl transferase of Saccharomyces cerevisiae. Hum Mol Genet 3:1061-7 (1994) PMID:7981673
- Arnesen T et al. Characterization of hARD2, a processed hARD1 gene duplicate, encoding a human protein N-alpha-acetyltransferase. BMC Biochem 7:13 (2006) doi:10.1186/1471-2091-7-13
